Compound: Endomorphin-1
KEGG compound C15890

Properties
- Sequence: Tyr Pro Trp Phe-NH2
- Type: Peptide

Pathways
- Neuroactive ligand-receptor interaction (map04080)

Classification
- Bioactive peptides > Neuropeptides > Endogenous opioid peptide

Cross-references
- PubChem: 47205210
- ChEBI: 80156
- NIKKAJI: J830.103D
